MNXR199882: reaction in the MetaNetX namespace

Reaction: (2E)-octenoyl-CoA + CO2 + NADPH = hexylmalonyl-CoA + NADP(+)
Mass and charge balanced.
Compounds:
- (2E)-octenoyl-CoA (MNXM1106007; chebi:62242), C29H44N7O17P3S, charge -4, SMILES CCCCC/C=C/C(=O)SCCNC(=O)CCNC(=O)[C@H](O)C(C)(C)COP(=O)([O-])OP(=O)([O-])OC[C@H]1O[C@@H](N2C=NC3=C2N=CN=C3N)[C@H](O)[C@@H]1OP(=O)([O-])[O-]
- CO2 (MNXM13; chebi:16526), CO2, charge 0, SMILES O=C=O
- NADPH (MNXM738702; chebi:57783), C21H26N7O17P3, charge -4, SMILES NC(=O)C1=CN([C@@H]2O[C@H](COP(=O)([O-])OP(=O)([O-])OC[C@H]3O[C@@H](N4C=NC5=C4N=CN=C5N)[C@H](OP(=O)([O-])[O-])[C@@H]3O)[C@@H](O)[C@H]2O)C=CC1
- hexylmalonyl-CoA (MNXM1559794; metacycM:CPD-25687), C30H45N7O19P3S, charge -5, SMILES CCCCCCC(C(=O)[O-])C(=O)SCCNC(=O)CCNC(=O)[C@H](O)C(C)(C)COP(=O)([O-])OP(=O)([O-])OC[C@H]1O[C@@H](N2C=NC3=C2N=CN=C3N)[C@H](O)[C@@H]1OP(=O)([O-])[O-]
- NADP(+) (MNXM5; chebi:58349), C21H25N7O17P3, charge -3, SMILES NC(=O)C1=CC=C[N+]([C@@H]2O[C@H](COP(=O)([O-])OP(=O)([O-])OC[C@H]3O[C@@H](N4C=NC5=C4N=CN=C5N)[C@H](OP(=O)([O-])[O-])[C@@H]3O)[C@@H](O)[C@H]2O)=C1
EC numbers: 1.3.1

The same reaction in each source database:
- MetaCyc RXN-23210: hexylmalonyl-CoA + NADP+ <= (2E)-oct-2-enoyl-CoA + CO2 + NADPH
